kallikrein 4
KEGG ortholog K08666
Symbol: KLK4, PRSS17
EC: 3.4.21.-

Diseases
Amelogenesis imperfecta (H00615)

Functional classification
KEGG Orthology (KO) > Brite Hierarchies > Protein families: metabolism > Peptidases and inhibitors
Peptidases and inhibitors > Serine peptidases > Family S1: chymotrypsin family

Genes in model organisms
Homo sapiens (human): KLK4
Mus musculus (house mouse): Klk4
Rattus norvegicus (rat): Klk4

References
Hart PS et al. Mutation in kallikrein 4 causes autosomal recessive hypomaturation amelogenesis imperfecta. J Med Genet 41:545-9 (2004) PMID:15235027
